Enzyme: cyanophycinase
EC 3.4.15.6
Class: Hydrolases > Acting on peptide bonds (peptidases) > Peptidyl-dipeptidases
Also called: cyanophycin degrading enzyme; beta-Asp-Arg hydrolysing enzyme; CGPase; CphB; CphE; cyanophycin granule polypeptidase; extracellular CGPase

## Reaction
* [L-Asp(4-L-Arg)]n + H2O = [L-Asp(4-L-Arg)]n-1 + L-Asp(4-L-Arg)

## Reactions in KEGG
* [L-Asp(4-L-Arg)]n+1(n) + H2O <=> [L-Asp(4-L-Arg)]n(n-1) + L-Asp(4-L-Arg) (R09722)

## Substrates
* [L-Asp(4-L-Arg)]n; H2O

## Products
* [L-Asp(4-L-Arg)]n-1; L-Asp(4-L-Arg)

## Comment
* The enzyme is highly specific for the branched polypeptide cyanophycin and does not hydrolyse poly-L-aspartate or poly-L-arginine [3]. A serine-type exopeptidase that belongs in peptidase family S51.

## Orthologs
* cyanophycinase (cphB, K13282)

## History
* EC 3.4.15.6 created 2007

## References
* Obst M et al. Degradation of cyanophycin by Sedimentibacter hongkongensis strain KI and Citrobacter amalonaticus strain G Isolated from an anaerobic bacterial consortium. Appl Environ Microbiol 71:3642-52 (2005) PMID:16000772
* Obst M et al. Isolation of cyanophycin-degrading bacteria, cloning and characterization of an extracellular cyanophycinase gene (cphE) from Pseudomonas anguilliseptica strain BI. The cphE gene from P. anguilliseptica BI encodes a cyanophycinhydrolyzing enzyme. J Biol Chem 277:25096-105 (2002) PMID:11986309
* Richter R et al. Cyanophycinase, a peptidase degrading the cyanobacterial reserve material multi-L-arginyl-poly-L-aspartic acid (cyanophycin): molecular cloning of the gene of Synechocystis sp. PCC 6803, expression in Escherichia coli, and biochemical characterization of the purified enzyme. Eur J Biochem 263:163-9 (1999) PMID:10429200
